Reaction: 3-Amino-4,7-dihydroxycoumarin <-> 3-Amino-4,7-dihydroxy-8-chlorocoumarin (SABIO-RK)